elaidic acid
Mus musculus, Comparative Toxicogenomics Database, MeSH C011459

Effects on cell and tissue processes:
- [3,4,5,3',4'-pentachlorobiphenyl affects fatty acid metabolic process] which results in increased abundance of elaidic acid, in Liver (PMID 39197524)
- [Palm Oil analog affects fatty acid metabolic process] which results in increased abundance of elaidic acid, in Liver (PMID 39197524)
- [[Palm Oil analog co-treated with 3,4,5,3',4'-pentachlorobiphenyl] affects fatty acid metabolic process] which results in increased abundance of elaidic acid, in Liver (PMID 39197524)
- [[Palm Oil co-treated with 3,4,5,3',4'-pentachlorobiphenyl] affects fatty acid metabolic process] which results in increased abundance of elaidic acid, in Liver (PMID 39197524)
